The insulin signalling transduction pathway
Emerging Insulin Analogues: A Glimpse into How Insulin Analogues May Look in the near Future. Ntethelelo Sibiya, et al. Pharmaceutics. 2025 Oct;17(10). PMC12567236, F1

Schematic illustration of the insulin signalling transduction pathway. The initial steps within the pathway speak to the activation of signalling substrates, which facilitate the translocation of GLUT 4 transporters in the final steps
